C18orf63
Organism: Homo sapiens
Identifier: Q68DL7
Protein name: Uncharacterized protein C18orf63

Regulation collected from pathway and interaction resources:
AR (Androgen receptor) regulates transcription of C18orf63 [HTRIdb; PMID 20610535]
FOXP3 (Forkhead box protein P3) regulates transcription of C18orf63 [HTRIdb; PMID 20554955]